EC 1.14.15.1: camphor 5-monooxygenase (BRENDA) (part 3 of 6)
Reaction: (+)-Camphor + reduced putidaredoxin + O2 = (+)-exo-5-hydroxycamphor + oxidized putidaredoxin + H2O
Metals and ions in Pseudomonas putida: Fe2+ (requirement, enzyme complex with two FeS-protein components) [Tyson 1972, Gunsalus 1978, Gould 1981, Gelb 1982a, Smith Eble 1984, Sligar 1991, Gelb 1982b, Tsai 1971, Katagiri 1968, Peterson 1972]; K+ (increase of activity, selective effector of enhanced substrate affinity to cytochrome m) [Gunsalus 1978]; K+ (binding of K+ dramatically increases the high spin content for wild-type and mutant complexes of enzyme and substrate or substrate analogues) [Deprez 2002]; Fe2+ (as Fe2+-CO complex, the enzyme is a cytochrome P450 enzyme) [Mouri 2006a]; Fe2+ (heme iron in a heme pocket) [Murugan 2006]; Fe2+ (the reaction cycle requires two distinct electron transfer processes from the [2Fe-2S] containing putidaredoxin to P450cam) [Kuznetsov 2006]; Fe2+ (heme iron, located in the active site, Thr101 is important for stability, tertiary and secondary structure of the heme active site, overview) [Manna 2006]; Fe3+ (the enzyme requires K+ to drive formation of the characteristic high-spin state of the heme Fe3+ upon substrate binding) [OuYang 2006]; K+ (effects of potassium ion binding on camphor-bound oxidized, camphor-bound reduced, and on CO-bound reduced wild-type and L358P enzyme, detailed overview, the enzyme requires K+ to drive formation of the characteristic high-spin state of the heme Fe3+ upon substrate binding, K+ binding site, overview) [OuYang 2006]; Tl+ (can substitute for K+ and minimize the effects of K+ absence on conformational perturbences upon putdaredoxin binding) [OuYang 2006]; Fe2+ (a cytochrome P450 monooxygenase) [Purdy 2006]; Fe2+ (a cytochrome P450 enzyme) [Rui 2006]; Iron (heme iron) [Karyakin 2007, Spolitak 2005, Nagano 2005, Glascock 2005, Hirao 2006, Verras 2006]; Fe2+ (heme iron, heme centre tertiary structure and redox potential analysis of wild-type and C357M mutant enzymes, overview) [Murugan 2005]; Fe2+ (heme iron, formation of an oxyferrous cytochrome P450cam during reaction, structure of the active site of oxyferrous-P450cam) [Davydov 2005]; Iron (a pentacoordinated ferric P450cam complex) [Altun 2006]; Fe2+ [Sakurai 2009]; Fe2+ (Asn252 can stabilize the ferric hydroperoxy intermediate, preventing premature release of H2O2 and enabling addition of the second proton to the distal oxygen to generate the catalytic ferryl species) [Kim 2008]; Fe2+ (local protein backbone dynamics of CYP101 depend upon the oxidation and ligation state of the heme iron) [Pochapsky 2009]; Iron (purified reconstituted P450cam exhibits the ferrous CO-bound P450cam spectrum with the characteristic Soret band at 446 nm, indicating that the thiolate of Cys357 is ligated to the heme iron of the one-legged heme as seen in the wild-type protein) [Hayashi 2009]
Metals and ions in Pseudomonas putida: Iron [Spolitak 2008]; Fe2+ (heme protein) [Asciutto 2011]; Fe2+ (cytochrome P450 containing enzyme) [Asciutto 2012]; Fe2+ (the enzyme contains [2Fe-2S] cluster and cytochrome P450) [Hiruma 2014a]; Fe2+ (the enzyme contains [2Fe2 S] cluster and cytochrome P450) [Prasad 2011]; Fe2+ (heme and cytochrome P450 containing enzyme) [Dang 2011]; Fe2+ (enzyme-bound) [Kelly 2015]; Fe2+ (in heme) [Vandemeulebroucke 2015, Basom 2017, Aldag 2009]; Fe2+ ([2Fe-2S] putidaredoxin) [Johnson 2016]; Fe2+ (in putidaredoxin (Pdx), a ferredoxin containing a [2Fe-2S] cluster) [Hiruma 2014b]; Iron (the hydroperoxo iron(III) intermediate P450camFeIII-OOH, i.e. Compound 0 involved in the natural catalytic cycle of P450cam, can be transiently observed in the peroxo-shunt oxidation of the substrate-free enzyme) [Franke 2015]
Activators (+) in Pseudomonas putida: glycerol (activates in vivo and in vitro) [Mouri 2006a]; bis(2-ethylhexyl) sulfosuccinate (improves the initial activity of P450cam in two-phase emulsions with initial camphor concentrations of 5-15 mM. P450cam is activated in the surfactant-free emulsions, and addition of bis(2-ethylhexyl) sulfosuccinate sodium salt improves the activity even further, at least over the range of camphor concentrations for which initial rates are readily measurable in all media. The largest rate enhancement is 4.5fold. Nearly 50times more product is formed in the surfactant-stabilized emulsions than is achieved in aqueous buffer) [Ryan 2008]; cumene hydroperoxide (considerable amount of the putative Cpd II species accumulates, even at pH 7.4. By contrast, reactions with meta-chloroperbenzoic acid at pH 7.4 yield very little of the ca. 420 nm species, unless methanol is included) [Spolitak 2008]; methanol (reaction with meta-chloroperbenzoic acid in the presence of methanol (3% or ca. 1 M after mixing) at pH 7.4 and 25°C results in the accumulation of a considerable fraction of the P450cam as the putative Cpd II species) [Spolitak 2008]; involvement of X-proline isomerization in enzyme function [OuYang 2008]
Inhibitors (-) in Pseudomonas putida: putidaredoxin [Purdy 2004]; increasing viscosity of the assay mixture, e.g. by addition of glucose or sucrose, reduces kcat [Purdy 2006]; emulsions formed by strongly agitating the mixture with a vortexer denatured protein, P450cam has a complete loss of activity when incubated under these conditions for more than 5 min prior to the initiation of the reaction [Ryan 2008]; Metyrapone (enzyme P450cam bound to metyrapone is constrained in the closed conformation) [Kelly 2015]; cyanide (binding of cyanide results in significant conformational changes and two different rotamers for residue D251) [Skinner 2021]
Ki in Pseudomonas putida: 0.00038 mM for putidaredoxin (recombinant enzyme with His6-tag, pH 7.4, 25°C) [Purdy 2004]; 0.0007 mM for putidaredoxin (wild-type, pH 7.4, 25°C) [Purdy 2004]
KM in Pseudomonas putida: 0.0016 mM for (+)-Camphor [French 2001]; 0.068 mM for (S)-2-ethylhexanol [French 2001]; 0.086 mM for (R)-2-ethylhexanol [French 2001]; Km-value of putidaredoxin, 0.0038 mM, steady-state kinetics of enzyme interaction with redox partners [Purdy 2004]; 0.077 mM for O2 (recombinant enzyme with His6-tag, pH 7.4, 25°C) [Purdy 2004]; 0.083 mM for O2 (wild-type, pH 7.4, 25°C) [Purdy 2004]; spectroscopic and stopped flow transient kinetic studies [Murugan 2006]; stopped-flow kinetics of the reaction between putidaredoxin with 1,3-dimethoxy-5-methyl-1,4-benzoquinone, kinetics of the first and the second electron transfer to P450cam of wild-type and mutant enzymes [Kuznetsov 2006]; thermal unfolding kinetics, substrate binding kinetics [Manna 2006]; equilibrium isotope effect on O2 binding, isotope effects and transient-state kinetics, electron transfer kinetics, steady-state kinetics, recombinant His6-tagged enzyme, overview [Purdy 2006]; development of a global data fitting kinetic model that describes the time-varying concentrations of substrate and products, Michaelis-Menten kinetics [Koe 2005]; EPR/ENDOR studies of wild-type and mutant T252A enzymes [Davydov 2005]; combined quantum mechanical/molecular mechanical study, molecular dynamics, overview [Altun 2006]; stopped-flow kinetics at different pH and temperature [Spolitak 2005]; single turnover kinetics [Glascock 2005]; stopped-flow kinetic analysis of the peracid oxidation of the wild-type enzyme and substrate-free ferric mutant enzymes overview [Spolitak 2006]; 0.0013 mM for (+)-Camphor (recombinant wild-type enzyme) [Verras 2006]; 0.0016 mM for (+)-Camphor (recombinant mutant L244A/C334A) [Verras 2006]; 0.0024 mM for 1-Methylimidazole (recombinant wild-type enzyme) [Verras 2006]; 0.0075 mM for imidazole (recombinant wild-type enzyme) [Verras 2006]; 0.0559 mM for 1-Methylimidazole (recombinant mutant L244A/C334A) [Verras 2006]; 0.3 mM for imidazole (recombinant mutant L244A/C334A) [Verras 2006]; 0.03 mM for (+)-Camphor (wild-type) [Kim 2008]; 0.096 mM for (+)-Camphor (mutant T252N) [Kim 2008]; 0.388 mM for (+)-Camphor (mutant T252N/V253T) [Kim 2008]; steady-state turnover activities of the P450cam catalytic cycle, overview [Hiruma 2014a]; interaction thermodynamics between Pdx and various states of P450cam constrained in different conformations, overview [Kelly 2015]; detailed comparative pre-steady-state kinetic and steady-state analysis of enzyme mutant SeP450cam C357U/R365L/E366Q and its the cysteine-containing wild-type, overview [Vandemeulebroucke 2015]
KM in Pseudomonas putida: thermodynamics of wild-type and mutant enzymes with different substrates, overview [Basom 2017]; 0.0046 mM for 3-chloroindole (mutant G120A/Y179H/G248S/D297H, pH 7.4, temperature not specified in the publication) [Kammoonah 2018]; 0.016 mM for 3-chloroindole (mutant T56A/N116H/D297N, pH 7.4, temperature not specified in the publication) [Kammoonah 2018]; 0.026 mM for 3-chloroindole (mutant Y179H, pH 7.4, temperature not specified in the publication) [Kammoonah 2018]; 0.041 mM for 3-chloroindole (mutant G60S/Y75H, pH 7.4, temperature not specified in the publication) [Kammoonah 2018]; 0.09 mM for 3-chloroindole (mutant D97F/P122L/Q183L/L244Q, pH 7.4, temperature not specified in the publication) [Kammoonah 2018]; 0.15 mM for 3-chloroindole (mutant G93C/K314R/L319M, pH 7.4, temperature not specified in the publication) [Kammoonah 2018]; 0.44 mM for 3-chloroindole (mutant E156G/V247F/V253G/F256S, pH 7.4, temperature not specified in the publication) [Kammoonah 2018]; enzyme-cofactor interaction kinetics of wild-type and mutant enzymes, steady-state and stopped-flow reaction kinetics, overview [Hiruma 2014b]; kinetics of wild-type and mutant enzymes [Aldag 2009]
kcat in Pseudomonas putida: 2 s-1 for putidaredoxin (constituent protein of the multi-component oxygenase) [Gunsalus 1978]; 34 s-1 for cytochrome m (P-450cam, constituent part of the multi-component enzyme) [Gunsalus 1978]; 0.833 s-1 for 5,5-difluorocamphor (cytochrome P-450) [Smith Eble 1984]; 2.5 s-1 for (+)-Camphor (cytochrome P-450) [Smith Eble 1984]; 55 s-1 for O2 (recombinant enzyme with His6-tag, pH 7.4, 25°C) [Purdy 2004]; 66 s-1 for O2 (wild-type, pH 7.4, 25°C) [Purdy 2004]; 39 s-1 for (+)-Camphor (pH 7.9, 25°C, recombinant His6-tagged enzyme) [Purdy 2006]; 47 s-1 for (+)-Camphor (pH 6.9, 25°C, recombinant His6-tagged enzyme) [Purdy 2006]; 51 s-1 for (+)-Camphor (pH 7.4, 25°C, recombinant His6-tagged enzyme) [Purdy 2006]; enzymatic substrate turnover with cytochrome b5 as the effector [Rui 2006]; 0.9 s-1 for (+)-Camphor (mutant T252N) [Kim 2008]; 2.067 s-1 for (+)-Camphor (wild-type) [Kim 2008]; 2.75 s-1 for (+)-Camphor (mutant T252N/V253T) [Kim 2008]; 0.0014 s-1 for 3-chloroindole (mutant Y179H, pH 7.4, temperature not specified in the publication) [Kammoonah 2018]; 0.0053 s-1 for 3-chloroindole (mutant G120A/Y179H/G248S/D297H, pH 7.4, temperature not specified in the publication) [Kammoonah 2018]; 0.011 s-1 for 3-chloroindole (mutant D97F/P122L/Q183L/L244Q, pH 7.4, temperature not specified in the publication) [Kammoonah 2018]; 0.027 s-1 for 3-chloroindole (mutant T56A/N116H/D297N, pH 7.4, temperature not specified in the publication) [Kammoonah 2018]; 0.06 s-1 for 3-chloroindole (mutant G60S/Y75H, pH 7.4, temperature not specified in the publication) [Kammoonah 2018]; 0.062 s-1 for 3-chloroindole (mutant G93C/K314R/L319M, pH 7.4, temperature not specified in the publication) [Kammoonah 2018]; 0.186 s-1 for 3-chloroindole (mutant E156G/V247F/V253G/F256S, pH 7.4, temperature not specified in the publication) [Kammoonah 2018]; 56.4 s-1 for reduced putidaredoxin (putidaredoxin reductase-camphor monooxygenase fusion enzyme, pH 7.4, 30°C) [Johnson 2016]; 64 s-1 for reduced putidaredoxin (wild-type, pH 7.4, 30°C) [Johnson 2016]; 17.9 s-1 for NADH (pH 7.4, 22°C, recombinant mutant H352A enzyme with mutant S42A putidaredoxin) [Hiruma 2014b]; 26.3 s-1 for NADH (pH 7.4, 22°C, recombinant mutant D125A enzyme with mutant Y33A putidaredoxin) [Hiruma 2014b]; 34.1 s-1 for NADH (pH 7.4, 22°C, recombinant mutant H361A enzyme with wild-type putidaredoxin) [Hiruma 2014b]; 34.1 s-1 for NADH (pH 7.4, 22°C, recombinant wild-type enzyme with mutant S42A putidaredoxin) [Hiruma 2014b]
kcat in Pseudomonas putida: 34.9 s-1 for NADH (pH 7.4, 22°C, recombinant wild-type enzyme with mutant Y33A putidaredoxin) [Hiruma 2014b]; 36.3 s-1 for NADH (pH 7.4, 22°C, recombinant mutant H352A enzyme with wild-type putidaredoxin) [Hiruma 2014b]; 37.4 s-1 for NADH (pH 7.4, 22°C, recombinant wild-type enzyme with mutant S44Aputidaredoxin) [Hiruma 2014b]; 38.2 s-1 for NADH (pH 7.4, 22°C, recombinant wild-type enzyme with wild-type putidaredoxin) [Hiruma 2014b]; 40.3 s-1 for NADH (pH 7.4, 22°C, recombinant mutant D125A enzyme with wild-type putidaredoxin) [Hiruma 2014b]
kcat/KM in Pseudomonas putida: 0.05 mM-1 s-1 for 3-chloroindole (mutant Y179H, pH 7.4, temperature not specified in the publication) [Kammoonah 2018]; 0.12 mM-1 s-1 for 3-chloroindole (mutant D97F/P122L/Q183L/L244Q, pH 7.4, temperature not specified in the publication) [Kammoonah 2018]; 0.42 mM-1 s-1 for 3-chloroindole (mutant G93C/K314R/L319M, pH 7.4, temperature not specified in the publication) [Kammoonah 2018]; 0.43 mM-1 s-1 for 3-chloroindole (mutant E156G/V247F/V253G/F256S, pH 7.4, temperature not specified in the publication) [Kammoonah 2018]; 1.15 mM-1 s-1 for 3-chloroindole (mutant G120A/Y179H/G248S/D297H, pH 7.4, temperature not specified in the publication) [Kammoonah 2018]; 1.49 mM-1 s-1 for 3-chloroindole (mutant G60S/Y75H, pH 7.4, temperature not specified in the publication) [Kammoonah 2018]; 1.68 mM-1 s-1 for 3-chloroindole (mutant T56A/N116H/D297N, pH 7.4, temperature not specified in the publication) [Kammoonah 2018]
Specific activity in Pseudomonas putida: 30.26 µmol/min/mg (putidaredoxin reductase) [Gunsalus 1978]; activities of wild-type and mutant enzymes [Aldag 2009]
Function in Pseudomonas putida: CYP101A1 is a soluble monomeric heme-containing camphor monooxygenase [Asciutto 2011]; NMR structure analysis of the enzyme CYP101A1 with substrate (+)-camphor bound the active site and substrate-free enzyme after removal of (+)-camphor, molecular dynamics simulations and modeling, overview. Portions of a beta-rich region adjacent to the active site shift so as to partially occupy the vacancy left by removal of substrate. The accessible volume of the active site is reduced in the substrate-free enzyme relative to the substrate-bound structure [Asciutto 2012]; P450cam from Pseudomonas putida oxidizes (1R)-(+)-camphor to 5-exo-hydroxy camphor and further to 5-oxo-camphor [Prasad 2011]; physiological function (Pseudomonas putida is capable of detoxification of camphor and borneol, overview) [Prasad 2011]; evolution (the enzyme belongs to the superfamily of cytochrome P450 monooxygenases) [Dang 2011]; substrate recognition and selectivity, enzyme-substrate interactions, NMR structrue analysis, Analysis of 1H,15N-TROSY-HSQC spectra of CYP-(+)-camphor-CO, CYP-adamantenone-CO and CYP-norcamphor-CO. overview. Replacing the native substrate camphor with adamantanone or norcamphor causes perturbations in NMR-detected NH correlations assigned to the network,which includes portions of a beta-sheet and an adjacent helix that is remote from the active site [Dang 2011]; evolution (cytochrome P450cam (CYP101) from Pseudomonas putida is the model enzyme for the P450 superfamily) [Kelly 2015]; double electron-electron resonance measurements of intermolecular distances in the Pdx/P450cam complex show that the geometry of the complex is nearly identical for the open and closed states of P450cam [Kelly 2015]; physiological function (cytochrome P450cam carries out the conversion of camphor to 5-exohydroxycamphor under conditions in which the bacterium uses camphor as the primary carbon source for growth) [Kelly 2015]; malfunction (structural, electronic, and catalytic properties of cytochrome P450cam are subtly altered when the cysteine that coordinates to the heme iron is replaced with a selenocysteine, mapping of the effects of the sulfur-to-selenium substitution on the individual steps of the catalytic cycle. The more electron-donating selenolate ligand has only negligible effects on substrate, product, and oxygen binding, electron transfer, catalytic turnover, and coupling efficiency. Off-pathway reduction of oxygen to give superoxide is the only step significantly affected by the mutation. Incorporation of selenium accelerates this uncoupling reaction approximately 50fold compared to sulfur, but because the second electron transfer step is much faster, the impact on overall catalytic turnover is minimal. Quantum mechanical calculations, Lewis structure of our P450cam active site model and quantum mechanically optimized structures (with TPSS/SVP) of the oxygen-bound forms with S and Se in the triplet spin state, overview) [Vandemeulebroucke 2015]
Function in Pseudomonas putida: malfunction (alanine substitutions of the residues involved in putidaredoxin-enzyme interactions do not influence the rates of electron transfer, interaction analysis of enzyme wild-type and mutant (D125A, H352A, and H361A) proteins with putidaredoxxin wild-type and mutant (Y33A, S42A, and S44A) proteins, kinetics, overview) [Hiruma 2014b]; structures of the Pdx-P450cam complex, potential electron transfer pathways and interactions between Pdx Asp38 and P450cam Arg112, as well as hydrophobic contacts between the Pdx Trp106 and P450cam residues, favorable interactions exist between Pdx Tyr33 and P450cam Asp125, as well as between Pdx Ser42 and P450cam His352, overview [Hiruma 2014b]; cofactor putidaredxin-bound and substrate-bound wild-type and E195C/A199C mutant enzymes, camphor-free, cyanide-bound P450cam, and apoenzyme structure analysis, structure analysis using crystal structure, PDB IDs 4JWS and 3L63. Cyanide and camphor can bind simultaneously in the active site [Skinner 2015]; metabolism (putidaredoxin binds to a state of P450cam, where the substrate entry channel is partially open, the active site residues are positioned to facilitate the formation of a water-mediated proton relay network akin to those observed for the open state. The formation of this conformation is driven by binding of an allosteric camphor molecule prior to the first electron transfer step. Upon binding, the R186-D251 salt bridge is destabilized and breaks, allowing partial opening of the substrate entry channel and forming a conformation favorable to putidaredoxin binding. Putidaredoxin stabilizes this conformation during both electron transfer steps and keeps the R186-D251 bridge broken so a water-mediated proton relay network can form. Following the second electron transfer step, putidaredoxin remains in complex with P450cam and helps to promote the opening of channel 2) [Skinner 2021]
Localisation in Pseudomonas putida: cytoplasm (activity sediments after 14 h centrifugation of crude extract at 140000 * g, not after 2 h at 100000 * g, Pseudomonas sp. C5) [Hedegaard 1965]; cytoplasm [Tyson 1972, Gunsalus 1978, Gould 1981, Gelb 1982a, Smith Eble 1984, Sligar 1991, Gelb 1982b, Tsai 1971, Katagiri 1968, Peterson 1972]; soluble [Asciutto 2011]
Source tissue in Pseudomonas putida: cells grown in D-camphor minimal medium [Hoffmann 2011]; cell culture (Pseudomonas putida strains can use (1R)-(+) camphor as sole carbon and energy source) [Dang 2011]
Post-translational modification in Pseudomonas putida: glycoprotein (small amount of carbohydrate in putidaredoxin and in cytochrome P-450cam) [Tsai 1971]
Variants in Pseudomonas putida: L358P (stereo- and regioselectivity for d-camphor hydroxylation unchanged) [Yoshioka 2000]; T101M (ratio of (R)- to (S)-1-phenylethanol produced from ethylbenzene is 89:11) [Loida 1993]; T101M/T185F/V247M (ratio of (R)- to (S)-1-phenylethanol produced from ethylbenzene is 87:13) [Loida 1993]; T185F (ratio of (R)- to (S)-1-phenylethanol produced from ethylbenzene is 78:22) [Loida 1993]; T185L (ratio of (R)- to (S)-1-phenylethanol produced from ethylbenzene is 80:20) [Loida 1993]; T185V (ratio of (R)- to (S)-1-phenylethanol produced from ethylbenzene is 74:26) [Loida 1993]; V247A (ratio of (R)- to (S)-1-phenylethanol produced from ethylbenzene is 87:13) [Loida 1993]; V247M (ratio of (R)- to (S)-1-phenylethanol produced from ethylbenzene is 83:17) [Loida 1993]; V295I (ratio of (R)- to (S)-1-phenylethanol produced from ethylbenzene is 76:24) [Loida 1993]; T252I (10% of wild-type activity) [Hishiki 2000]; C334A (identical with the wild-type monomer in terms of optical spectra, camphor-binding and turnover) [Nickerson 1997]; V247L (increased turnover rate for NADH) [Jones 2001]; Y96F (100fold increase of activity) [Jones 2001]; F87A/Y96F (altered product spectrum) [Harford-Cross 2000]; F87L/Y96F (altered product spectrum) [Harford-Cross 2000]; Y96F (altered product spectrum) [Harford-Cross 2000]; Y96Y (altered product spectrum) [Harford-Cross 2000]; C357H (no activity) [Yoshioka 2001]; C136A (altered NADH turnover rate) [Lo 1999]; C148A (altered NADH turnover rate) [Lo 1999]; C58A (altered NADH turnover rate) [Lo 1999]; C85A (altered NADH turnover rate) [Lo 1999]; K344C (altered NADH turnover rate) [Lo 1999]; R112C (altered NADH turnover rate) [Lo 1999]; R364C (altered NADH turnover rate) [Lo 1999]; R72C (altered NADH turnover rate) [Lo 1999]; T252A (about 5% of wild-type activity, similar spectra for oxyferrous mutant and wild-type except for Soret band position blue shifts. Epoxidation substrate 5-methylenylcamphor has a anomalous binding mode for the mutant) [Sono 2005]; F87W/Y96F/V247L (enhanced activity for oxidation of 1,3,5-trichlorobenzene or (+)-alpha-pinene, compared to wild-type, analysis of active-site structure, crystallization) [Bell 2003a]; G248D (low catalytic activity) [Limburg 2005]; G248E (low catalytic activity, incubation with camphor, putidaredoxin reductase, and NADH results in partial covalent binding of heme to protein, pronase digestion of heme-bound protein releases 5-hydroxyheme) [Limburg 2005]; F87A/Y96F (enhanced binding and oxidation of (+)-alpha-pinene) [Bell 2003b]

References:
[Hedegaard 1965] Hedegaard, J.; Gunsalus, I.C. Mixed function oxidation. IV. An induced methylene hydroxylase in camphor oxidation (1965), J. Biol. Chem., 240, 4038-4043.
[Tyson 1972] Tyson, C.T.; Lipscomb, J.D.; Gunsalus, I.C. The role of putidaredoxin and P450 cam in methylene hydroxylation (1972), J. Biol. Chem., 247, 5777-5784.
[Gunsalus 1978] Gunsalus, I.C.; Wagner, G.C. Bacterial P-450cam methylene monooxygenase components: cytochrome m, putidaredoxin, and putidaredoxin reductase (1978), Methods Enzymol., 52, 166-188.
[Gould 1981] Gould, P.V.; Gelb, M.H.; Sligar, S.G. Interaction of 5-bromocamphor with cytochrome P-450 cam. Production of 5-ketocamphor from a mixed spin state hemoprotein (1981), J. Biol. Chem., 256, 6686-6691.
[Gelb 1982a] Gelb, M.H.; Mälkönen, P.; Sligar, S.G. Cytochrome P450cam catalyzed epoxidation of dehydrocamphor (1982), Biochem. Biophys. Res. Commun., 104, 853-858.
[Smith Eble 1984] Smith Eble, K.; Dawson, J.H. Novel reactivity of cytochrome P-450-CAM. Methyl hydroxylation of 5,5-difluorocamphor (1984), J. Biol. Chem., 259, 14389-14393.
[Sligar 1991] Sligar, S.G.; Filipovic, D.; Stayton, P.S. Mutagenesis of cytochromes P450cam and b5 (1991), Methods Enzymol., 206, 31-49.
[Gelb 1982b] Gelb, M.H.; Heimbrook, D.C.; Mälkönen, P.; Sligar, S.G. Stereochemistry and deuterium isotope effects in camphor hydroxylation by the cytochrome P450cam monoxygenase system (1982), Biochemistry, 21, 370-377.
[Tsai 1971] Tsai, R.L.; Gunsalus, I.C.; Dus, K. Composition and structure of camphor hydroxylase components and homology between putidaredoxin and adrenodoxin (1971), Biochem. Biophys. Res. Commun., 45, 1300-1306.
[Katagiri 1968] Katagiri, M.; Ganguli, B.N.; Gunsalus, I.C. Reduction of palmitoyl dihydroxyacetone phosphate by mitochondria (1968), J. Biol. Chem., 243, 3542-3555.
[Peterson 1972] Peterson, J.A.; Ishimura, Y.; Griffith, B.W. Pseudomonas putida cytochrome P-450: characterization of an oxygenated form of the hemoprotein (1972), Arch. Biochem. Biophys., 149, 197-208.
[Yoshioka 2000] Yoshioka, S.; Takahashi, S.; Ishimori, K.; Morishima, I. Roles of the axial push effect in cytochrome P450cam studied with the site-directed mutagenesis at the heme proximal site (2000), J. Inorg. Biochem., 81, 141-151.
[Loida 1993] Loida, P.J.; Sligar, S.G. Engineering cytochrome P-450cam to increase the stereospecificity and coupling of aliphatic hydroxylation (1993), Protein Eng., 6, 207-212.
[Hishiki 2000] Hishiki, T.; Shimada, H.; Nagano, S.; Egawa, T.; Kanamori, Y.; Makino, R.; Park, S.Y.; Adachi, S.I.; Shiro, Y.; Ishimura, Y. X-ray crystal structure and catalytic properties of Thr252Ile mutant of cytochrome P450cam: roles of Thr252 and water in the active center (2000), J. Biochem., 128, 965-974.
[Nickerson 1997] Nickerson, D.P.; Wong, L.L. The dimerization of Pseudomonas putida cytochrome P450cam: practical consequences and engineering of a monomeric enzyme (1997), Protein Eng., 10, 1357-1361.
[French 2001] French, K.J.; Strickler, M.D.; Rock, D.A.; Rock, D.A.; Bennett, G.A.; Wahlstrom, J.L.; Goldstein, B.M.; Jones, J.P. Benign synthesis of 2-ethylhexanoic acid by cytochrome P450cam: enzymatic, crystallographic, and theoretical studies (2001), Biochemistry, 40, 9532-9538.
[Jones 2001] Jones, J.P.; O'Hare, E.J.; Wong, L.L. Oxidation of polychlorinated benzenes by genetically engineered CYP101 (cytochrome P450(cam)) (2001), Eur. J. Biochem., 268, 1460-1467.
[Harford-Cross 2000] Harford-Cross, C.F.; Carmichael, A.B.; Allan, F.K.; England, P.A.; Rouch, D.A.; Wong, L.L. Protein engineering of cytochrome p450(cam) (CYP101) for the oxidation of polycyclic aromatic hydrocarbons (2000), Protein Eng., 13, 121-128.
[Yoshioka 2001] Yoshioka, S.; Takahashi, S.; Hori, H.; Ishimori, K.; Morishima, I. Proximal cysteine residue is essential for the enzymatic activities of cytochrome P450cam (2001), Eur. J. Biochem., 268, 252-259.
[Lo 1999] Lo, K.K.; Wong, L.L.; Hill, A.O. Surface-modified mutants of cytochrome p450cam enzymatic properties and electrochemistry (1999), FEBS Lett., 451, 342-346.
[Sono 2005] Sono, M.; Perera, R.; Jin, S.; Makris, T.M.; Sligar, S.G.; Bryson, T.A.; Dawson, J.H. The influence of substrate on the spectral properties of oxyferrous wild-type and T252A cytochrome P450-CAM (2005), Arch. Biochem. Biophys., 436, 40-49.
[Bell 2003a] Bell, S.G.; Chen, X.; Xu, F.; Rao, Z.; Wong, L.L. Engineering substrate recognition in catalysis by cytochrome P450cam (2003), Biochem. Soc. Trans., 31, 558-562.
[Purdy 2004] Purdy, M.M.; Koo, L.S.; Ortiz de Montellano, P.R.; Klinman, J.P. Steady-state kinetic investigation of cytochrome P450cam: interaction with redox partners and reaction with molecular oxygen (2004), Biochemistry, 43, 271-281.
[Limburg 2005] Limburg, J.; LeBrun, L.A.; Ortiz de Montellano, P.R. The P450cam G248E mutant covalently binds its prosthetic heme group (2005), Biochemistry, 44, 4091-4099.
[Bell 2003b] Bell, S.G.; Chen, X.; Sowden, R.J.; Xu, F.; Williams, J.N.; Wong, L.L.; Rao, Z. Molecular recognition in (+)-alpha-pinene oxidation by cytochrome P450cam (2003), J. Am. Chem. Soc., 125, 705-714.
[Deprez 2002] Deprez, E.; Gill, E.; Helms, V.; Wade, R.C.; Hui Bon Hoa, G. Specific and non-specific effects of potassium cations on substrate-protein interactions in cytochromes P450cam and P450lin (2002), J. Inorg. Biochem., 91, 597-606.
[Mouri 2006a] Mouri, T.; Michizoe, J.; Ichinose, H.; Kamiya, N.; Goto, M. A recombinant Escherichia coli whole cell biocatalyst harboring a cytochrome P450cam monooxygenase system coupled with enzymatic cofactor regeneration (2006), Appl. Microbiol. Biotechnol., 72, 514-520.
[Murugan 2006] Murugan, R.; Mazumdar, S. Effect of alcohols on binding of camphor to cytochrome P450cam: spectroscopic and stopped flow transient kinetic studies (2006), Arch. Biochem. Biophys., 455, 154-162.
[Kuznetsov 2006] Kuznetsov, V.Y.; Poulos, T.L.; Sevrioukova, I.F. Putidaredoxin-to-cytochrome P450cam electron transfer: differences between the two reductive steps required for catalysis (2006), Biochemistry, 45, 11934-11944.
[Manna 2006] Manna, S.K.; Mazumdar, S. Role of threonine 101 on the stability of the heme active site of cytochrome P450cam: multiwavelength circular dichroism studies (2006), Biochemistry, 45, 12715-12722.
[OuYang 2006] OuYang, B.; Pochapsky, S.S.; Pagani, G.M.; Pochapsky, T.C. Specific effects of potassium ion binding on wild-type and L358P cytochrome P450cam (2006), Biochemistry, 45, 14379-14388.
[Purdy 2006] Purdy, M.M.; Koo, L.S.; Montellano, P.R.; Klinman, J.P. Mechanism of O2 activation by cytochrome P450cam studied by isotope effects and transient state kinetics (2006), Biochemistry, 45, 15793-15806.
[Rui 2006] Rui, L.; Pochapsky, S.S.; Pochapsky, T.C. Comparison of the complexes formed by cytochrome P450cam with cytochrome b5 and putidaredoxin, two effectors of camphor hydroxylase activity (2006), Biochemistry, 45, 3887-3897.
[Karyakin 2007] Karyakin, A.; Motiejunas, D.; Wade, R.C.; Jung, C. FTIR studies of the redox partner interaction in cytochrome P450: the Pdx-P 450cam couple (2007), Biochim. Biophys. Acta, 1770, 420-431.
[Koe 2005] Koe, G.S.; Vilker, V.L. Effect of oxygen on the dehalogenation of 1,2-dibromo-3-chloropropane by cytochrome P450cam (CYP101) (2005), Biotechnol. Prog., 21, 1119-1127.
[Murugan 2005] Murugan, R.; Mazumdar, S. Structure and redox properties of the haem centre in the C357M mutant of cytochrome P450cam (2005), ChemBioChem, 6, 1204-1211.
[Davydov 2005] Davydov, R.; Perera, R.; Jin, S.; Yang, T.C.; Bryson, T.A.; Sono, M.; Dawson, J.H.; Hoffman, B.M. Substrate modulation of the properties and reactivity of the oxy-ferrous and hydroperoxo-ferric intermediates of cytochrome P450cam as shown by cryoreduction-EPR/ENDOR spectroscopy (2005), J. Am. Chem. Soc., 127, 1403-1413.
[Altun 2006] Altun, A.; Guallar, V.; Friesner, R.A.; Shaik, S.; Thiel, W. The effect of heme environment on the hydrogen abstraction reaction of camphor in P450cam catalysis: a QM/MM study (2006), J. Am. Chem. Soc., 128, 3924-3925.
[Spolitak 2005] Spolitak, T.; Dawson, J.H.; Ballou, D.P. Reaction of ferric cytochrome P450cam with peracids: kinetic characterization of intermediates on the reaction pathway (2005), J. Biol. Chem., 280, 20300-20309.
[Nagano 2005] Nagano, S.; Poulos, T.L. Crystallographic study on the dioxygen complex of wild-type and mutant cytochrome P450cam. Implications for the dioxygen activation mechanism (2005), J. Biol. Chem., 280, 31659-31663.
[Glascock 2005] Glascock, M.C.; Ballou, D.P.; Dawson, J.H. Direct observation of a novel perturbed oxyferrous catalytic intermediate during reduced putidaredoxin-initiated turnover of cytochrome P-450-CAM: probing the effector role of putidaredoxin in catalysis (2005), J. Biol. Chem., 280, 42134-42141.
[Spolitak 2006] Spolitak, T.; Dawson, J.H.; Ballou, D.P. Rapid kinetics investigations of peracid oxidation of ferric cytochrome P450cam: nature and possible function of compound ES (2006), J. Inorg. Biochem., 100, 2034-2044.
[Hirao 2006] Hirao, H.; Kumar, D.; Shaik, S. On the identity and reactivity patterns of the "second oxidant" of the T252A mutant of cytochrome P450cam in the oxidation of 5-methylenenylcamphor (2006), J. Inorg. Biochem., 100, 2054-2068.
[Verras 2006] Verras, A.; Alian, A.; de Montellano, P.R. Cytochrome P450 active site plasticity: attenuation of imidazole binding in cytochrome P450(cam) by an L244A mutation (2006), Protein Eng. Des. Sel., 19, 491-496.
[Sakurai 2009] Sakurai, K.; Shimada, H.; Hayashi, T.; Tsukihara, T. Substrate binding induces structural changes in cytochrome P450cam (2009), Acta Crystallogr. Sect. F, 65, 80-83.
[Kim 2008] Kim, D.; Heo, Y.S.; Ortiz de Montellano, P.R. Efficient catalytic turnover of cytochrome P450(cam) is supported by a T252N mutation (2008), Arch. Biochem. Biophys., 474, 150-156.
[Pochapsky 2009] Pochapsky, S.S.; Dang, M.; OuYang, B.; Simorellis, A.K.; Pochapsky, T.C. Redox-dependent dynamics in cytochrome P450cam (2009), Biochemistry, 48, 4254-4261.
[Ryan 2008] Ryan, J.; Clark, D. P450cam biocatalysis in surfactant-stabilized two-phase emulsions (2008), Biotechnol. Bioeng., 99, 1311-1319.
[Hayashi 2009] Hayashi, T.; Harada, K.; Sakurai, K.; Shimada, H.; Hirota, S. A role of the heme-7-propionate side chain in cytochrome P450cam as a gate for regulating the access of water molecules to the substrate-binding site (2009), J. Am. Chem. Soc., 131, 1398-1400.
[Spolitak 2008] Spolitak, T.; Dawson, J.H.; Ballou, D.P. Replacement of tyrosine residues by phenylalanine in cytochrome P450cam alters the formation of Cpd II-like species in reactions with artificial oxidants (2008), J. Biol. Inorg. Chem., 13, 599-611.
[OuYang 2008] OuYang, B.; Pochapsky, S.S.; Dang, M.; Pochapsky, T.C. A functional proline switch in cytochrome P450cam (2008), Structure, 16, 916-923.
[Asciutto 2011] Asciutto, E.K.; Dang, M.; Pochapsky, S.S.; Madura, J.D.; Pochapsky, T.C. Experimentally restrained molecular dynamics simulations for characterizing the open states of cytochrome P450cam (2011), Biochemistry, 50, 1664-1671.
[Hoffmann 2011] Hoffmann, G.; Boensch, K.; Greiner-Stoeffele, T.; Ballschmiter, M. Changing the substrate specificity of P450cam towards diphenylmethane by semi-rational enzyme engineering (2011), Protein Eng. Des. Sel., 24, 439-446.
[Asciutto 2012] Asciutto, E.K.; Young, M.J.; Madura, J.; Pochapsky, S.S.; Pochapsky, T.C. Solution structural ensembles of substrate-free cytochrome P450(cam) (2012), Biochemistry, 51, 3383-3393.
[Hiruma 2014a] Hiruma, Y.; Gupta, A.; Kloosterman, A.; Olijve, C.; Olmez, B.; Hass, M.A.; Ubbink, M. Hot-spot residues in the cytochrome p450cam-putidaredoxin binding interface (2014), ChemBioChem, 15, 80-86.
[Prasad 2011] Prasad, B.; Rojubally, A.; Plettner, E. Identification of camphor oxidation and reduction products in Pseudomonas putida: new activity of the cytochrome P450cam system (2011), J. Chem. Ecol., 37, 657-667.
[Dang 2011] Dang, M.; Pochapsky, S.; Pochapsky, T. Spring-loading the active site of cytochrome P450 cam (2011), Metallomics, 3, 339-343.
[Kelly 2015] Kelly, P.; Eichler, A.; Herter, S.; Kranz, D.; Turner, N.; Flitsch, S. Active site diversification of P450cam with indole generates catalysts for benzylic oxidation reactions (2015), Beilstein J. Org. Chem., 11, 1713-1720 .
[Vandemeulebroucke 2015] Vandemeulebroucke, A.; Aldag, C.; Stiebritz, M.; Reiher, M.; Hilvert, D. Kinetic consequences of introducing a proximal selenocysteine ligand into cytochrome P450cam (2015), Biochemistry, 54, 6692-6703 .
[Basom 2017] Basom, E.; Manifold, B.; Thielges, M. Conformational heterogeneity and the affinity of substrate molecular recognition by cytochrome P450cam (2017), Biochemistry, 56, 3248-3256 .
[Kammoonah 2018] Kammoonah, S.; Prasad, B.; Balaraman, P.; Mundhada, H.; Schwaneberg, U.; Plettner, E. Selecting of a cytochrome P450cam SeSaM library with 3-chloroindole and endosulfan - Identification of mutants that dehalogenate 3-chloroindole (2018), Biochim. Biophys. Acta, 1866, 68-79 .
[Johnson 2016] Johnson, E.O.; Wong, L.L. Partial fusion of a cytochrome P450 system by carboxy-terminal attachment of putidaredoxin reductase to P450cam (CYP101A1) (2016), Catal. Sci. Technol., 6, 7549-7560 .
[Hiruma 2014b] Hiruma, Y.; Gupta, A.; Kloosterman, A.; Olijve, C.; Oelmez, B.; Hass, M.; Ubbink, M. Hot-spot residues in the cytochrome P450cam-putidaredoxin binding interface (2014), ChemBioChem, 15, 80-86 .
[Franke 2015] Franke, A.; van Eldik, R. Spectroscopic and kinetic evidence for the crucial role of compound 0 in the P450cam-catalyzed hydroxylation of camphor by hydrogen peroxide (2015), Chemistry, 21, 15201-15210 .
[Aldag 2009] Aldag, C.; Gromov, I.A.; Garcia-Rubio, I.; von Koenig, K.; Schlichting, I.; Jaun, B.; Hilvert, D. Probing the role of the proximal heme ligand in cytochrome P450cam by recombinant incorporation of selenocysteine (2009), Proc. Natl. Acad. Sci. USA, 106, 5481-5486 .
[Skinner 2015] Skinner, S.; Liu, W.; Hiruma, Y.; Timmer, M.; Blok, A.; Hass, M.; Ubbink, M. Delicate conformational balance of the redox enzyme cytochrome P450cam (2015), Proc. Natl. Acad. Sci. USA, 112, 9022-9027 .
[Skinner 2021] Skinner, S.P.; Follmer, A.H.; Ubbink, M.; Poulos, T.L.; Houwing-Duistermaat, J.J.; Paci, E. Partial opening of cytochrome P450cam (CYP101A1) is driven by allostery and putidaredoxin binding (2021), Biochemistry, 60, 2932-2942 .